SynGO synapse annotation of Cnr1
Organism: Mus musculus
Type: Gene Ontology causal activity model
Rationale: Immunogold staining of CB1 receptors in the CA1 hippocampal region shows plasma membrane localized CB1 receptors. That staining is lost in CB1 knockout animals. Yellow arrows indicate plasma-membrane CB1 receptors.. Experimental description: "...mice were processed for electron microscope pre-embedding immunogold labelling"

Annotated activities:
1. activity of Cnr1 [electron microscopy, immunodetection assay, knockout: PMID 27828947]
   occurs in: presynaptic membrane (part of glutamatergic synapse (part of hippocampal formation)) [PMID 27828947]

2. activity of Cnr1 [electron microscopy, immunodetection assay, knockout: PMID 27828947]
   occurs in: presynaptic membrane (part of GABA-ergic synapse (part of hippocampal formation)) [PMID 27828947]

Gene products: Cnr1